Organism: Homo sapiens

Receptors in cell-cell communication lists:
LRP6 (Low-density lipoprotein receptor-related protein 6): listed by CellCall (via LIANA), CellTalkDB, Cellinker (via LIANA), ConnectomeDB2025, LIANA consensus, NicheNet v2, connectomeDB2020; secreted ligand; PMID 29925589
KREMEN1 (Kremen protein 1): listed by Cellinker (via LIANA), ConnectomeDB2025, LIANA consensus, NicheNet v2, connectomeDB2020; secreted ligand; PMID 29925589
KREMEN2 (Kremen protein 2): listed by Cellinker (via LIANA), ConnectomeDB2025, LIANA consensus, NicheNet v2, connectomeDB2020; secreted ligand; inferred from the human pair; PMID 12527209
LRP5 (Low-density lipoprotein receptor-related protein 5): listed by CellCall (via LIANA), CellTalkDB, Cellinker (via LIANA), LIANA consensus, NicheNet v2; PMID 29925589
WNT1 (Proto-oncogene Wnt-1): listed by OmniPath ligrecextra; inhibition
WNT10A (Protein Wnt-10a): listed by OmniPath ligrecextra; inhibition
WNT10B (Protein Wnt-10b): listed by OmniPath ligrecextra; inhibition
WNT16 (Protein Wnt-16): listed by OmniPath ligrecextra; inhibition
WNT2 (Protein Wnt-2): listed by OmniPath ligrecextra; inhibition
WNT2B (Protein Wnt-2b): listed by OmniPath ligrecextra; inhibition
WNT3 (Proto-oncogene Wnt-3): listed by OmniPath ligrecextra; inhibition
WNT3A (Protein Wnt-3a): listed by OmniPath ligrecextra; inhibition
WNT4 (Protein Wnt-4): listed by OmniPath ligrecextra; inhibition
WNT6 (Protein Wnt-6): listed by OmniPath ligrecextra; inhibition
WNT7A (Protein Wnt-7a): listed by OmniPath ligrecextra; inhibition
WNT7B (Protein Wnt-7b): listed by OmniPath ligrecextra; inhibition
WNT8A (Protein Wnt-8a): listed by OmniPath ligrecextra; inhibition
WNT8B (Protein Wnt-8b): listed by OmniPath ligrecextra; inhibition
WNT9A (Protein Wnt-9a): listed by OmniPath ligrecextra; inhibition
WNT9B (Protein Wnt-9b): listed by OmniPath ligrecextra; inhibition

Ligand: DKK4
Protein name: Dickkopf-related protein 4